Glutathione Disulfide
Sus scrofa, Comparative Toxicogenomics Database, MeSH D019803

Effects on cell and tissue processes:
- [[bisphenol A co-treated with [Betaine co-treated with Folic Acid co-treated with Choline co-treated with Vitamin B 12]] results in increased glutathione metabolic process] which results in increased abundance of Glutathione Disulfide, in Chorioallantoic Membrane (PMID 29129240)
- Glutathione inhibits the reaction [[Paraquat affects glutathione metabolic process] which results in increased abundance of Glutathione Disulfide], in Ileum (PMID 36615853)
- [Paraquat affects glutathione metabolic process] which results in increased abundance of Glutathione Disulfide, in Ileum (PMID 36615853)
- [deoxynivalenol affects regulation of cellular metabolic process] which results in increased abundance of Glutathione Disulfide, in Intestinal Mucosa, Cell Line (PMID 35307453)
